Prostaglandin G/H synthase 1 (gene PTGS1, UniProt P23219, HMDBP00976, locus 9q32-q33.3); also called COX-1, Cyclooxygenase-1, PGH synthase 1, PGHS-1, PHS 1, Prostaglandin H2 synthase 1, Prostaglandin-endoperoxide synthase 1

Organism: Homo sapiens
EC: 1.14.99.1
Location: Peripheral membrane protein; Peripheral membrane protein; Endoplasmic reticulum membrane; Microsome membrane
General function: Involved in peroxidase activity
Specific function: May play an important role in regulating or promoting cell proliferation in some normal and neoplastically transformed cells.
Domains: An_peroxidase (PF03098)

Reactions:
Arachidonic acid + AH(2) + Oxygen = prostaglandin H(2) + A+Water (experimental data)
Prostaglandin H2 + Acceptor + Water = Prostaglandin G2 + Reduced acceptor (experimental data; R00073)
Arachidonic acid + Oxygen = Prostaglandin G2 (experimental data; R01590)

Pathways:
Acetaminophen  Action Pathway (SMP00710); Acetylsalicylic Acid Action Pathway (SMP00083); Antipyrine Action Pathway (SMP00692); Antrafenine Action Pathway (SMP00693); Arachidonic Acid Metabolism (SMP00075); Arachidonic acid metabolism (map00590); Bromfenac Action Pathway (SMP00102); Carprofen Action Pathway (SMP00694); Celecoxib Action Pathway (SMP00096); Celecoxib Metabolism Pathway (SMP00644); Diclofenac Action Pathway (SMP00093); Diflunisal Action Pathway (SMP00289); Etodolac Action Pathway (SMP00084); Etoposide Action Pathway (SMP00442); Etoposide Metabolism Pathway (SMP00601); Etoricoxib Action Pathway (SMP00695); Fenoprofen Action Pathway (SMP00696); Flurbiprofen Action Pathway (SMP00697); Ibuprofen Action Pathway (SMP00086); Ibuprofen Metabolism Pathway (SMP00590); Indomethacin Action Pathway (SMP00104); Ketoprofen Action Pathway (SMP00085); Ketorolac Action Pathway (SMP00098); Leukotriene C4 Synthesis Deficiency (SMP00353); Lornoxicam Action Pathway (SMP00700); Lumiracoxib Action Pathway (SMP00699); Magnesium salicylate Action Pathway (SMP00698); Mefenamic Acid Action Pathway (SMP00109); Meloxicam Action Pathway (SMP00106); Nabumetone Action Pathway (SMP00114); Naproxen Action Pathway (SMP00120); Nepafenac Action Pathway (SMP00702); Oxaprozin Action Pathway (SMP00113); Phenylbutazone Action Pathway (SMP00701); Piroxicam Action Pathway (SMP00077); prostaglandin biosynthesis; Rofecoxib Action Pathway (SMP00087); Salicylate-sodium Action Pathway (SMP00708); Salicylic Acid Action Pathway (SMP00709); Salsalate Action Pathway (SMP00707); Serotonergic synapse (map04726); Sulindac Action Pathway (SMP00094); Suprofen Action Pathway (SMP00101); Tenoxicam Action Pathway (SMP00706); Tiaprofenic Acid Action Pathway (SMP00705); Tolmetin Action Pathway (SMP00704); Trisalicylate-choline Action Pathway (SMP00703); Valdecoxib Action Pathway (SMP00116)

Associated metabolites:
Prostaglandin H2; Prostaglandin G2; Arachidonic acid (PMID 17139284, 17016423, 10592235); Heme; Fe2+; Oxygen; Aspirin (PMID 17030227, 17078596, 17131625, 17259075, 17319904, 11752352); Naproxen; Ibuprofen; Water; Acetaminophen; Desmopressin (PMID 15644490); Eicosapentaenoic acid (PMID 11477109, 16141635, 15990700, 16190133, 14993240, 20463020, 12562875); Bortezomib (PMID 19515014); Torasemide (PMID 19515014); N-Desmethyleletriptan (PMID 19515014); Mesalazine (PMID 12950415, 11752352); 4-ene-Valproic acid (PMID 19515014); Minoxidil (PMID 10616041, 7560228, 9008235); Nabumetone (PMID 11525777, 16469680, 7554708, 9481468); Ketorolac (PMID 10220509, 10422661, 11695255, 16262557, 16277613); 5'-Hydroxylornoxicam (PMID 9152412, 15943176, 17017983, 9175172, 11563332); Tetrahydrocannabinol (PMID 19515014); Montelukast (PMID 19515014); Tolmetin (PMID 9253954, 14613550, 10465690, 16182428); Nortriptyline (PMID 19515014); Zafirlukast (PMID 19515014); 5'-Hydroxypiroxicam (PMID 10381057, 11785774, 11153163, 11952155, 15464832); Fenoprofen (PMID 17050798); Voriconazole (PMID 19515014); 4'-Hydroxydiclofenac (PMID 12414874, 12534640, 12713596, 12852704, 12966366, 11752352, 19515014); Sulindac (PMID 10372826, 10484067, 10626810, 12512695, 12586211); N-desmethylimatinib (PMID 19515014); 2-Hydroxychlorpropamide (PMID 19515014); Diethylcarbamazine (PMID 15932636); Flurbiprofen (PMID 10358065, 10773011, 11811354, 12392782, 12711844, 17562170, 19066416); Nateglinide (PMID 19515014); Hydroxyzileuton (PMID 19515014); Mefenamic acid (PMID 11316248, 16223958, 9626023, 7832763, 9773153); O-Desmethylnaproxen (PMID 17541796); Sulfasalazine (PMID 12950415); O-Deethylated candesartan (PMID 19515014); Phenylbutazone (PMID 19849999, 15939622, 15563928); Meloxicam (PMID 10381057, 10381787); Carprofen (PMID 15939622); Terbinafine (PMID 19515014); Diflunisal (PMID 12852483, 15755648, 8737748); Suprofen (PMID 8652509, 17477341, 11885959, 11752352); Salicylic acid (PMID 14746879, 15035793, 15840771, 15871445, 16368818, 5284360, 11752352); Meclofenamic acid (PMID 12225961, 11094641, 15198222, 10639181, 8454631); Bromfenac (PMID 16846546, 11752352); Oxaprozin (PMID 9831331, 15324530, 19952416, 19338579, 17024689); Ketoprofen (PMID 10929089, 11811354, 14513718, 14987823, 15476667); Balsalazide (PMID 17139284, 17016423, 19743890, 12950415, 11752352); SR 49498 (PMID 19515014); cis,trans-5'-Hydroxythalidomide (PMID 19515014); Pioglitazone (PMID 19515014); 8-Hydroxycarvedilol (PMID 19515014); 3-Dechloroethylifosfamide (PMID 19515014); Zopiclone (PMID 19515014); Lumiracoxib (PMID 14552704, 15655513, 16172182, 16403783, 17434872); Bismuth Subsalicylate (PMID 14746879, 15035793, 15840771, 15871445, 16368818, 5284360, 1158081); 3'-Hydroxyhexobarbital (PMID 19515014); Magnesium salicylate (PMID 14746879, 15035793, 15840771, 15871445, 16368818); Salsalate (PMID 15242723, 1680855, 10452868, 11752352); Antrafenine (PMID 7088753, 6342700, 17541796); 3-Hydroxymethylantipyrine (PMID 11695253, 11752352, 17175104, 17884974, 17322116); Tiaprofenic acid (PMID 14592549, 14741265, 14987823, 15575422); Hyperforin (PMID 11752352); D-Mannose (PMID 17139284, 17016423, 10592235); Niflumic Acid (PMID 21600945); Trabectedin (PMID 19515014); Lornoxicam (PMID 20399943, 10450786, 17516707, 11846620); Nepafenac (PMID 10850857)

Gene Ontology:
Biological process: response to oxidative stress; regulation of cell proliferation; xenobiotic metabolic process; regulation of blood pressure; aging; positive regulation of smooth muscle contraction; response to organic nitrogen; response to corticosterone stimulus; positive regulation of vasoconstriction; negative regulation of epinephrine secretion; cyclooxygenase pathway; negative regulation of norepinephrine secretion
Cellular component: endoplasmic reticulum membrane; nucleus; nuclear envelope; photoreceptor outer segment
Function: ion binding; cation binding; metal ion binding; binding; transition metal ion binding; iron ion binding; antioxidant activity; heme binding; peroxidase activity
Molecular function: metal ion binding; oxidoreductase activity, acting on single donors with incorporation of molecular oxygen, incorporation of two atoms of oxygen; heme binding; peroxidase activity; lipid binding; prostaglandin-endoperoxide synthase activity
Process: metabolic process; oxidation reduction; response to stimulus; response to stress; response to oxidative stress

References:
PMID 14702039, PMID 15489334, PMID 15164053, PMID 15308583, PMID 2512924, PMID 1907252, PMID 1734857, PMID 1587858, PMID 12192304